CMTM4 (Homo sapiens): relations recorded in Comparative Toxicogenomics Database

CMTM4 is affected by 17beta-estradiol [PMID 22574217, 23019147]; Arsenic [PMID 32525701]; FR900359 [PMID 37730182]; N(alpha)-methyl-L-tryptophan [PMID 31054353]; N-methyl-4-phenylpyridinium [PMID 24810058]; aflatoxin B1 [PMID 30157460]; aristolochic acid A [PMID 33212167]; benzo[a]pyrene [PMID 20064835, 26001963, 27901495]; benzo[a]pyrene diol epoxide I [PMID 20018196]; bisphenol A [PMID 29097150, 30816183, 31601247, 32528016, 33221593, 33670352]; cadmium atom [PMID 35301059]; caffeine [PMID 35688186]; doxorubicin [PMID 29803840]; lead(0) [PMID 28903495]; leflunomide [PMID 28988120]; paracetamol [PMID 22230336, 33387578]; sunitinib [PMID 31533062]; valproic acid [PMID 25979313, 28001369]; vorinostat [PMID 27188386].